PROM1: innate immunity interactions
Curated in InnateDB. Organism: Homo sapiens.

SATB2 interacts with PROM1 (physical association; PROM1 dna). chromatin immunoprecipitation assay, epithelial cell, colorectal adenocarcinoma cell line, PMID 27784965